Formamidopyrimidine nucleoside triphosphate (cpd03518) in ModelSEED biochemistry

formula C10H14N5O15P3, charge -4, mass 538.0; SMILES Nc1nc(N[C@@H]2O[C@H](COP(=O)([O-])OP(=O)([O-])OP(=O)([O-])[O-])[C@@H](O)[C@H]2O)c(NC=O)c(=O)[nH]1; InChIKey NDXMRXXKCCKQQV-UUOKFMHZSA-J

KEGG C05922

Formed in:
- H2O + GTP <=> Formamidopyrimidine nucleoside triphosphate (rxn00302, EC 3.5.4.16)
- 2,5-Diaminopyrimidine nucleoside triphosphate => Formate + Formamidopyrimidine nucleoside triphosphate (rxn03420, EC 6.-.-.-)
Consumed in:
- H2O + Formamidopyrimidine nucleoside triphosphate <=> Formate + H+ + 2,5-Diaminopyrimidine nucleoside triphosphate (rxn03419, EC 3.5.4.16)